Reaction: 3-hydroxykynurenine-O-beta-D-glucoside + glutathione = Glutathionyl-3-hydroxykynurenine glucoside + H2O
Mass and charge balanced.
Compounds:
- 3-hydroxykynurenine-O-beta-D-glucoside (MNXM163184; biggM:CE2095), C16H22N2O9, charge 0, SMILES NC1=C(C(=O)C[C@@H]([NH3+])C(=O)[O-])C=CC=C1O[C@H]1O[C@@H](CO)[C@@H](O)[C@@H](O)[C@H]1O
- glutathione (MNXM490899; chebi:57925), C10H16N3O6S, charge -1, SMILES [NH3+][C@@H](CCC(=O)N[C@@H](CS)C(=O)NCC(=O)[O-])C(=O)[O-]
- Glutathionyl-3-hydroxykynurenine glucoside (MNXM739849; biggM:CE3092), C26H36N5O14S, charge -1, SMILES NC1=C(C(=O)C[C@@H]([NH+]=C([O-])C[NH+]=C([O-])[C@H](CS)[NH+]=C([O-])CC[C@@H]([NH3+])C(=O)[O-])C(=O)[O-])C=CC=C1O[C@@H]1O[C@H](CO)[C@H](O)[C@H](O)[C@@H]1O
- H2O (WATER; mnx:WATER), H2O, charge 0, SMILES [H]O[H]

The same reaction in each source database:
- BiGG: H2O H2O + Glutathionyl-3-hydroxykynurenine glucoside = Reduced glutathione + 3-hydroxykynurenine-O-beta-D-glucoside
- VMH: Reduced glutathione + 3-hydroxykynurenine-O-beta-D-glucoside => Water + glutathionyl-3-hydroxykynurenine glucoside

Names: RE2443

Source identifiers: BiGG RE2443C, BiGG RE2443M, VMH RE2443C, VMH RE2443M
MetaNetX MNXR143337
